Spermidine biosynthesis in Serratia proteamaculans (strain 568)

Class: Amine and polyamine biosynthesis

Sub-pathway: spermidine from putrescine
Step 1 of 1: Polyamine aminopropyltransferase, gene speE (Spro_4001), UniProt A8GJ06, EC 2.5.1.16
  S-adenosyl 3-(methylsulfanyl)propylamine + putrescine = S-methyl-5'-thioadenosine + spermidine + H(+) [RHEA:12721]
  Location: Cytoplasm
  Function: Catalyzes the irreversible transfer of a propylamine group from the amino donor S-adenosylmethioninamine (decarboxy-AdoMet) to putrescine (1,4-diaminobutane) to yield spermidine.
  Evidence for the pathway: by sequence model
